NRG1-IT1 (Homo sapiens): relations recorded in Comparative Toxicogenomics Database

NRG1-IT1 is affected by benzo[e]pyrene [PMID 30157460]; mesotrione [PMID 34516295]; methapyrilene [PMID 30157460].